Organism: Saccharomyces cerevisiae S288C
EC: 1.4.3.5
General function: Involved in pyridoxamine-phosphate oxidase activity
Specific function: Catalyzes the oxidation of either pyridoxine 5'- phosphate (PNP) or pyridoxamine 5'-phosphate (PMP) into pyridoxal 5'-phosphate (PLP)

Pathways:
Vitamin B6 metabolism (ec00750)

Metabolites:
Pyridoxine; Flavin Mononucleotide; Ammonia; Pyridoxal 5'-phosphate; Pyridoxal; Pyridoxamine 5'-phosphate; Pyridoxine 5'-phosphate; Ammonium; FMNH2; Hydrogen peroxide; Pyridoxamine; water; oxygen

Gene Ontology:
Function: oxidoreductase activity, acting on the CH-NH2 group of donors; oxidoreductase activity; oxidoreductase activity, acting on the CH-NH2 group of donors, oxygen as acceptor; pyridoxamine-phosphate oxidase activity; catalytic activity; binding; nucleotide binding; FMN binding
Process: oxidation reduction; small molecule metabolic process; vitamin metabolic process; water-soluble vitamin metabolic process; vitamin B6 metabolic process; pyridoxine metabolic process; pyridoxine biosynthetic process; metabolic process

References:
PMID 7896706, PMID 8091864, PMID 7813418, PMID 17322287, PMID 12872131

Protein: Pyridoxamine 5'-phosphate oxidase (PDX3, YBR035C, UniProt P38075); also called PNP/PMP oxidase, PNPOx